Caption: Metabolism of pericytes during proliferation and quiescence. Top: Under growth factor stimulation, pericytes increase glucose metabolism (black arrows) to support proliferation. Pericytes increase glucose uptake via GLUT1 and GLUT4 transporters and glucose is metabolized to produce ATP predominantly through glycolysis. This metabolic pathway also provides precursors to protein glycosylation that are essential to the production of capillary basement membrane proteoglycans. Although nucleotide synthesis may be supported by glycolysis via the pentose phosphate pathway (dashed arrow), current data indicate that fatty acid-derived carbons are incorporated into dNTP synthesis in pericytes. Fatty acid oxidation (red arrows) also contributes to the bioenergetic demand during proliferation, generating up to 15% of the total ATP content. Bottom: Quiescence is associated with a low metabolic state and downregulation of all metabolic programs. However, the relative contributions of glycolysis, glucose oxidation and fatty acid oxidation (illustrated with dashed arrows) within quiescent pericytes have not been established. α-KG, alpha-Ketoglutarate; ATP, Adenosine triphosphate; FA, fatty acid; FAO, fatty acid oxidation; Glc, glucose; HBP, hexosamine biosynthesis pathway; PPP, pentose phosphate pathway; R5P, Ribose 5-phosphate; TCA, Tricarboxylic acid; UDP-GlcNac, Uridine 5′-diphospho-N-acetylglucosamine.
Paper: Metabolic Coordination of Pericyte Phenotypes: Therapeutic Implications. Emmanuel Nwadozi, et al. Front Cell Dev Biol. 2020;8:77. PMC7033550, F3
Pathway figure: Metabolism of pericytes during proliferation and quiescence
